Curated chemical-gene interactions, Comparative Toxicogenomics Database
Organism: Rattus norvegicus

Interactions in context:
- the compound inhibits the reaction [Dimethylnitrosamine results in increased expression of ACTA2 mRNA] (PMID 17201889)
- the compound inhibits the reaction [Dimethylnitrosamine results in increased expression of ACTA2 protein] (PMID 17201889)
- the compound inhibits the reaction [TGFB1 protein results in increased expression of ACTA2 protein] (PMID 17201889)
- the compound inhibits the reaction [IL1B protein results in increased phosphorylation of CHUK protein] (PMID 22001142)
- the compound inhibits the reaction [TNF protein results in increased expression of CHUK protein] (PMID 17201889)
- the compound inhibits the reaction [Hexachlorocyclohexane results in increased expression of FOS mRNA] (PMID 10072926)
- the compound inhibits the reaction [Dimethylnitrosamine results in increased expression of ICAM1 mRNA] (PMID 17201889)
- the compound inhibits the reaction [TNF protein results in increased expression of ICAM1 mRNA] (PMID 17201889)
- the compound inhibits the reaction [IL1B protein results in increased expression of and results in increased activity of MMP9 protein] (PMID 22001142)
- the compound inhibits the reaction [IL1B protein results in increased expression of NOS2 protein] (PMID 22001142)
- the compound inhibits the reaction [IL1B protein results in increased phosphorylation of and results in increased degradation of NFKBIA protein] (PMID 22001142)
- the compound inhibits the reaction [IL1B protein results in increased phosphorylation of MAPK1 protein] (PMID 22001142)
- the compound inhibits the reaction [IL1B protein results in increased phosphorylation of MAPK3 protein] (PMID 22001142)
- the compound inhibits the reaction [TNF protein results in increased phosphorylation of NFKBIA protein] (PMID 17201889)
- the compound inhibits the reaction [Dimethylnitrosamine results in increased localization of RELA protein] (PMID 17201889)
- the compound inhibits the reaction [TNF protein results in increased localization of RELA protein] (PMID 17201889)
- the compound inhibits the reaction [Dimethylnitrosamine results in increased expression of TGFB1 mRNA] (PMID 17201889)

Compound: tetrandrine (MeSH C009438)
